TGFBR2 Kinase Domain Mutants in Cancer

Organism: Homo sapiens
Source: Reactome R-HSA-3645790

Missense mutations in the kinase domain (KD) of TGF-beta receptor II (TGFBR2) are found in ~20% of microsatellite stable (MSS) colon cancers and make affected tumors resistant to TGF-beta (TGFB1)-mediated growth inhibition (Grady et al. 1999). While both alleles of TGFBR2 are affected by inactivating mutations in MSS colorectal cancer (Grady et al. 1999), a study of MSS esophageal carcinoma indicates that TGFBR2 KD mutations may function in a dominant-negative way (Tanaka et al. 2000). KD mutations in TGFBR2 are rarely reported in microsatellite instable (MSI) colorectal cancer (Parsons et al. 1995, Takenoshita et al. 1997).
Evidence (PubMed): 9121777, 10789724, 7585632, 9927040

Parent pathway: Loss of Function of TGFBR2 in Cancer

Steps:

(1) TGFBR2 KD mutants do not phosphorylate TGFBR1
Failed reaction: it does not take place, and no products form. Normal inputs: 12 ATP [cytosol] + TGFB1:TGFBR2 KD Mutants:TGFBR1 [plasma membrane]
Phosphorylation of TGFBR1 by TGFBR2 kinase domain (KD) mutants has not been directly experimentally examined. Residues targeted by missense mutations that were shown to impair TGF-beta (TGFB1)-mediated signaling - arginine R528, aspartic acid D522, glutamic acid E526, tyrosine Y470 (Grady et al. 1999, Tanaka et al. 2000) - are conserved between human, mouse, rat, chicken, zebrafish and Xenopus TGFBR2. These residues, especially R528, are also conserved or partially conserved in other serine/threonine kinases (Lin et al. 1992), which is indicative of their importance for the catalytic activity of TGFBR2. Therefore, TGFBR2 KD mutants TGFBR2 R528H, TGFBR2 R528H, TGFBR2 D522N, TGFBR2 Y470D and TGFBR2 E526Q are likely catalytically inactive and unable to phosphorylate and activate TGFBR1.
Presentation of TGFBR2 kinase domain (KD) mutants on the cell surface and their interaction with TGF-beta (TGFB1) and subsequently TGFBR1 has not been directly experimentally examined. However, as mutations affecting the kinase domain in TGFBR2 are missense mutations of conserved residues in the kinase domain, while the rest of the TGFBR2 sequence is intact (Grady et al. 1999, Tanaka et al. 2000), TGFBR2 KD mutants are expected to behave similarly to the wild-type TGFBR2 with respect to cell surface expression, ligand binding, and TGFBR1 interaction.
Where:
  TGFB1:TGFBR2 KD Mutants:TGFBR1 = complex of TGFBR1 homodimer, TGFB1:TGFBR2 KD Mutant Dimers
  TGFBR1 homodimer = complex of 2 TGFBR1
  TGFB1:TGFBR2 KD Mutant Dimers = complex of TGFBR2 KD Mutant Dimers, Dimeric TGFB1
  TGFBR2 KD Mutant Dimers = complex of 2 TGFBR2 KD Mutants
  TGFBR2 KD Mutants = any of TGFBR2 D522N, TGFBR2 R528H, TGFBR2 Y470D, TGFBR2 E526Q, TGFBR2 R528C
  Dimeric TGFB1 = complex of 2 TGFB1
Evidence (PubMed): 10789724, 9927040, 1310899

Genes (3): TGFB1, TGFBR1, TGFBR2